MNXR169205: fatty-acid peroxygenase

Reaction: a 2,3-saturated fatty acid (MNXM726853) + H2O2 (MNXM732620) = a 3-hydroxy fatty acid (MNXM728532) + H2O (WATER)
Not balanced or not checked.
Compounds:
- a 2,3-saturated fatty acid (MNXM726853; chebi:76928), C3H4O2*, charge -1, SMILES [*]CCC(=O)[O-]
- H2O2 (MNXM732620; chebi:16240), H2O2, charge 0, SMILES [H]OO[H]
- a 3-hydroxy fatty acid (MNXM728532; chebi:84196), C3H4O3*, charge -1, SMILES [*]C(O)CC(=O)[O-]
- H2O (WATER; mnx:WATER), H2O, charge 0, SMILES [H]O[H]
EC numbers: 1.11.2.4 (fatty-acid peroxygenase)

The same reaction in each source database:
- Rhea 48384: a 2,3-saturated fatty acid + H2O2 = a 3-hydroxy fatty acid + H2O
